# probable transcriptional regulator (PA5116)

Organism: Pseudomonas aeruginosa PAO1
Location: Cytoplasmic
General function: regulation of transcription, DNA-templated
Specific function: DNA binding